MNXR158879: HMR 9584

Reaction: PMF (MNXM01) [side 1] + metformin (MNXM724952) [side 1] = PMF (MNXM01) [side 2] + metformin (MNXM724952) [side 2]
Mass and charge balanced. Transport between compartments.

The same reaction in each source database:
- BiGG HMR_9584 (HMR 9584): H+ [cytosol] + Metformin [cytosol] = H+ [extracellular] + Metformin [extracellular]
- VMH HMR_9584: h [extracellular] + Metformin [extracellular] => h [cytosol] + Metformin [cytosol]
